RHEA:14049: taxadiene 5alpha-hydroxylase

Enzyme classification: EC 1.14.14.176, taxadiene 5alpha-hydroxylase
Equation: taxa-4(5),11(12)-diene + reduced [NADPH--hemoprotein reductase] + O2 = taxa-4(20),11-dien-5alpha-ol + oxidized [NADPH--hemoprotein reductase] + H2O + H(+)
Participants:
- taxa-4(5),11(12)-diene [taxa-4,11-diene]: CHEBI:30037; formula C20H32, charge 0; SMILES CC1=CCC[C@@]2(C)CCC3=C(C)CC[C@@H](C[C@H]12)C3(C)C
- reduced [NADPH--hemoprotein reductase]: GENERIC:11964; reactive part FMNH2 (CHEBI:57618)
- O2 [dioxygen]: CHEBI:15379; formula O2, charge 0; SMILES O=O
- taxa-4(20),11-dien-5alpha-ol [taxa-4(20),11-dien-5α-ol]: CHEBI:30038; formula C20H32O, charge 0; SMILES C=C1[C@H]2C[C@@H]3CCC(C)=C(CC[C@]2(C)CC[C@@H]1O)C3(C)C
- oxidized [NADPH--hemoprotein reductase]: GENERIC:11965; reactive part FMN (CHEBI:58210)
- H2O [water]: CHEBI:15377; formula H2O, charge 0; SMILES O
- H(+) [hydron]: CHEBI:15378; formula H, charge 1; SMILES [H+]
Reaction SMILES (left to right): [H][C@]12CCC(C)=C(CC[C@]3(C)CCC=C(C)[C@@]3([H])C1)C2(C)C.CC1=C(C)C=C2C(=C1)NC1=C(NC(=O)NC1=O)N2C[C@H](O)[C@H](O)[C@H](O)COP(=O)([O-])[O-].O=O>>[H][C@]12CCC(C)=C(CC[C@]3(C)CC[C@H](O)C(=C)[C@@]3([H])C1)C2(C)C.CC1=C(C)C=C2C(=C1)/N=C1/C(=O)[N-]C(=O)N=C1N2C[C@H](O)[C@H](O)[C@H](O)COP(=O)([O-])[O-].[H]O[H].[H+]
Status: approved, chemically balanced.
Gene Ontology function: GO:0050604 taxadiene 5-alpha-hydroxylase activity
Cross-references: MetaCyc 1.14.99.37-RXN; KEGG R06306

Enzymes curated in Swiss-Prot (2 proteins, 2 organisms):
- Taxus chinensis (Chinese yew) (Taxus wallichiana var. chinensis): T5aOH, Taxadiene 5-alpha-hydroxylase 1 (A0AA38CDN5; physiological direction left-to-right; experimental; PMID:34267359, PMID:37897038, PMID:38129385, PMID:38271490)
- Taxus cuspidata (Japanese yew): T5aOH, Taxadiene 5-alpha-hydroxylase (Q6WG30; physiological direction left-to-right; experimental; PMID:15123267)

Literature: PMID:18167342, PMID:8807878, PMID:15123267
